KLHL24 (Homo sapiens): relations recorded in Comparative Toxicogenomics Database
This database curates links between chemicals and genes. Its gene-to-gene pairs are inferred by rule, often only because both genes are linked to the same chemical, so the cited papers may not show a direct effect.

KLHL24 has its expression controlled by NOG [PMID 27188386]; PIK3CA [PMID 20453058].
KLHL24 has its state changed by AQP7 [PMID 11972053, 32406909]; AQP9 [PMID 11972053, 19341753, 32406909]; AS3MT [PMID 28537708, 32406909]; CTSL [PMID 23968587, 32406909]; GSTO1 [PMID 16930657, 32406909]; PNP [PMID 12928150, 19248796, 32406909]; SLCO1B1 [PMID 16479312, 32406909].
KLHL24 is affected by (-)-demecolcine [PMID 23649840]; 17beta-estradiol [PMID 20660070, 31614463]; 2,2',4,4'-Tetrabromodiphenyl ether [PMID 19095052]; 3,3',4,4'-tetrachlorobiphenyl [PMID 20638727]; 5-aza-2'-deoxycytidine [PMID 23300844]; 5-fluorouracil [PMID 16510598]; Arsenic Trioxide [PMID 20458559, 24356939, 26705709]; CGP 52608 [PMID 28238834]; Copper [PMID 20971185]; Didecyldimethylammonium [PMID 32763356]; Enterolactone [PMID 19167446]; FR900359 [PMID 37730182]; Lactic Acid [PMID 30851411]; Resveratrol [PMID 23557933]; Selenium [PMID 19244175]; Silver [PMID 26014281]; Vitamin E [PMID 19244175]; Zinc deficiency [PMID 18593933]; aflatoxin B1 [PMID 19770486, 21641981]; all-trans-retinoic acid [PMID 23724009, 23830798]; alpha phellandrene [PMID 25075043]; amphotericin B [PMID 28534445]; antimycin A [PMID 34642769]; arsenite(3-) [PMID 32406909]; avobenzone [PMID 31016361].
KLHL24 is affected by benzo[a]pyrene [PMID 20064835, 27901495]; benzo[a]pyrene diol epoxide I [PMID 20018196]; bisphenol A [PMID 20678512, 25181051, 29097150, 29275510, 32387340]; butanal [PMID 26079696]; cadmium atom [PMID 35301059]; cadmium sulfate [PMID 18654764]; cisplatin [PMID 23300844]; cobalt dichloride [PMID 18654764, 19320972, 19376846, 24356939]; copper(II) sulfate [PMID 19549813]; coumestrol [PMID 19167446]; crocidolite asbestos [PMID 18687144]; curcumin [PMID 17198877]; cyclosporin A [PMID 27989131]; deguelin [PMID 34642769]; diazinon [PMID 24356939]; dorsomorphin [PMID 27188386]; doxorubicin [PMID 29803840]; entinostat [PMID 27188386]; ethyl methanesulfonate [PMID 23649840]; fenpyroximate [PMID 34642769]; fingolimod hydrochloride [PMID 24356939]; fluoxetine [PMID 24356939]; formaldehyde [PMID 23649840]; geldanamycin [PMID 26705709]; genistein [PMID 18847459].
KLHL24 is affected by hexachlorocyclohexane [PMID 24356939]; hydrogen peroxide [PMID 20044591]; irinotecan [PMID 18927307]; lead(II) chloride [PMID 18654764]; methyl methanesulfonate [PMID 23649840]; methylmercury chloride [PMID 28001369]; naphthoquinone [PMID 23811387]; nickel dichloride [PMID 21455298]; niclosamide [PMID 36318118]; paracetamol [PMID 17562736, 21420995, 25458485, 26690555]; picoxystrobin [PMID 34642769]; polychlorobiphenyl [PMID 21334430]; prednisolone [PMID 24356939]; progesterone [PMID 20660070]; propanal [PMID 26079696]; pyrimidifen [PMID 34642769]; raloxifene hydrochloride [PMID 19429434]; rotenone [PMID 19013527, 34642769]; silicon dioxide [PMID 25895662]; sirolimus [PMID 24356939, 25307878]; sodium arsenite [PMID 28595984, 34032870]; sunitinib [PMID 31533062]; tebufenpyrad [PMID 34642769]; testosterone [PMID 33359661]; testosterone enanthate [PMID 17440010].
KLHL24 is affected by thifluzamide [PMID 33512557]; thimerosal [PMID 27188386]; torcetrapib [PMID 23228038]; trichostatin A [PMID 24935251, 26272509, 27188386, 28542535]; urethane [PMID 28818685]; valproic acid [PMID 15901671, 23179753, 24383497, 24935251, 26272509, 27188386 and 1 more]; vorinostat [PMID 27188386].
KLHL24 is in a complex with G3BP1; RORA.